Curated chemical-gene interactions, Comparative Toxicogenomics Database
Organism: Danio rerio

The compound results in decreased expression of mRNA:
- fabp10a (PMID 25663337)

Effects on cell and tissue processes:
- the compound affects embryonic organ development, in Embryo, Nonmammalian, Spine (PMID 25663337)
- the compound affects embryonic organ development, in Embryo, Nonmammalian, Liver (PMID 25663337)
- the compound results in increased heart contraction, in Embryo, Nonmammalian (PMID 25663337)

Compound: alpidem (MeSH C052036)
